Possible Homo sapiens genes, matched automatically to the figure's text: SUFU, KIF7, GPR161, EVC, PTCH1, BOC, CDON, SMO, GLI1

Caption: A. In the absence of the Hh ligand, the Hh receptor Patched (Ptch1) inhibits the accumulation of the signal transducer, Smoothened (Smo), on the ciliary membrane. As a result, at the base of the primary cilium, PKA and Kif7 promote proteolytic processing of the transcription factor Gli3 bythe proteasome into a repressor form (GliR) that suppresses Hh target gene expression in the nucleus. In addition, Sufu stabilizes the Gli proteins and inhibits the transcriptional activity of Gli2, while PKA prohibits the accumulation of full-length Gli2 (GliFL) in the cilium. All of these events ensure silencing of the Hh pathway without the ligand.B. The Hh ligand binds to its receptor Ptch1 and co-receptors Boc/Cdon. Ptch1 is internalized with Hh, relieving the inhibition on Smo. Smo accumulates in the ciliary membrane through both lateral transport and the secretory pathways. Phosphorylation of Smo, for instance, at the EvC zone in osteoblasts leads to its dimerization and activation. This in turn abrogates PKA function and promotes the movement of Sufu-Gli2/3 complexes and Kif7 to the ciliary tip and perhaps dissociation of Gli2/3 from Sufu in this process. Kif7 also facilitates the trafficking of Gli2/3 into the cilium (for example, in chondrocytes). Accumulation of Gli2/3 at the ciliary tip is associated with the production of Gli activators (GliA), which are derived from the full-length Gli proteins.Accumulation of GliA to the nucleus enables activation of Hh target genes such as Ptch1, Gli1 and Hhip1.
Paper: Hedgehog signaling from the primary cilium to the nucleus: an emerging picture of ciliary localization, trafficking and transduction. Yoko Inès Nozawa, et al. Curr Opin Genet Dev. ;23(4):429-437. PMC3913210, Figure 1
Pathway figure: Hedgehog signaling from the primary cilium to the nucleus: an emerging picture of ciliary localization, trafficking and transduction
